RHEA:37815: (R)-dichlorprop dioxygenase (2-oxoglutarate)

Enzyme classification: EC 1.14.11.44, (R)-dichlorprop dioxygenase (2-oxoglutarate)
Equation: (R)-2-(4-chloro-2-methylphenoxy)propanoate + 2-oxoglutarate + O2 = 2-methyl-4-chlorophenol + pyruvate + succinate + CO2
Left side:
- (R)-2-(4-chloro-2-methylphenoxy)propanoate: CHEBI:75284; formula C10H10ClO3, charge -1; SMILES Cc1cc(Cl)ccc1O[C@H](C)C(=O)[O-]
- 2-oxoglutarate [2-oxoglutarate(2−)]: CHEBI:16810; formula C5H4O5, charge -2; SMILES O=C([O-])CCC(=O)C(=O)[O-]
- O2 [dioxygen]: CHEBI:15379; formula O2, charge 0; SMILES O=O
Right side:
- 2-methyl-4-chlorophenol [4-chloro-2-methylphenol]: CHEBI:1800; formula C7H7ClO, charge 0; SMILES Cc1cc(Cl)ccc1O
- pyruvate: CHEBI:15361; formula C3H3O3, charge -1; SMILES CC(=O)C(=O)[O-]
- succinate [succinate(2−)]: CHEBI:30031; formula C4H4O4, charge -2; SMILES O=C([O-])CCC(=O)[O-]
- CO2 [carbon dioxide]: CHEBI:16526; formula CO2, charge 0; SMILES O=C=O
Reaction SMILES (left to right): CC1=C(O[C@H](C)C(=O)[O-])C=CC(Cl)=C1.O=C([O-])CCC(=O)C(=O)[O-].O=O>>CC1=C(O)C=CC(Cl)=C1.CC(=O)C(=O)[O-].O=C([O-])CCC(=O)[O-].O=C=O
Status: approved, chemically balanced.
Cross-references: MetaCyc RXN-14822; KEGG R10539

Enzymes curated in Swiss-Prot (2 proteins, 2 organisms):
- Delftia acidovorans (Pseudomonas acidovorans) (Comamonas acidovorans): rdpA, (R)-phenoxypropionate/alpha-ketoglutarate-dioxygenase (P83310; experimental)
- Sphingobium herbicidovorans (strain ATCC 700291 / DSM 11019 / CCUG 56400 / KCTC 2939 / LMG 18315 / NBRC 16415 / MH) (Sphingomonas herbicidovorans): rdpA, (R)-phenoxypropionate/alpha-ketoglutarate-dioxygenase (Q8KSC8; experimental; PMID:16731970, PMID:16820480, PMID:11423952)

Literature: PMID:16731970, PMID:16820480, PMID:12501996
